Pathway figure: Interaction between pattern recognition receptors (PRRs) from dendritic cells (DCs) and VLPs
Paper: Interaction Between Virus-Like Particles (VLPs) and Pattern Recognition Receptors (PRRs) From Dendritic Cells (DCs): Toward Better Engineering of VLPs. Jesús Zepeda-Cervantes, et al. Front Immunol. 2020;11:1100. PMC7297083, F2
Possible Homo sapiens genes, matched automatically to the figure's text: FER, TLR2, CD80

Caption: Schematic representation of the interaction between pattern recognition receptors (PRRs) from dendritic cells (DCs) and VLPs. VLPs are recognized by PRRs from DCs (CLRs, TLRs, and FCγR). After this, VLPs are taken up by receptor-mediated endocytosis. VLPs are processed for the presentation of their epitopes through cross-presentation or MHCII. For cross-presentation, VLPs reach the proteasome, are degraded into the cytosol, and the short peptides derived from VLPs are transported to the endoplasmic reticulum by TAP (transporter associated with antigen presentation). MHCI-epitope complexes are moved to the cell surface from DCs to stimulate CD8+ T cells which induce lysis of cancer cells or cells infected by intracellular pathogens. The other pathway for antigen presentation is through MHCII molecules. In this case, VLPs are processed into short peptides by lysosomal proteases. In the meantime, the variant chain (li) is processed and loaded into MHCII molecules (class II associated li derived peptides, CLIPs) until their exchange by VLP epitopes. Later, the MCHII-epitope complexes are moved to the cell surface from DCs to stimulate CD4+ T cells which help B cells to produce antibodies or to CD8+ T cells to enhance their cytotoxicity. Additionally, two signals are required for full activation of adaptive immune system cells: costimulatory molecules (such as CD80) and cytokines (such as IL-12 for CD8+ T cells and Th1 cells; and finally, IL-10 and IL-13 for Th2 cells).
